CD1A: pathway-derived functional interactions
Reactome functional interaction network. Organism: Homo sapiens.

CD1A is functionally linked, without direction, to [same complex, shared input] CD247, CD3D, CD3E, CD3G, TRAC, TRAV19, TRAV29DV5, TRAV8-4, TRBC1, TRBV12-3, TRBV7-9.
CD1A is functionally linked, without direction, to [same complex] B2M.